EC 3.6.4.B10: chaperonin ATPase (protein-folding, protecting from aggregation, protein stabilizing) (BRENDA) (part 3 of 5)
Reaction: ATP + H2O = ADP + phosphate

Protein in Drosophila melanogaster: CCT1 (P12613), CCT2 (Q9W392), CCT3 (P48605), CCT4 (Q9VK69), CCT5 (Q7KKI0), CCT6 (Q9VXQ5), CCT7 (Q9VHL2), CCT8 (Q7K3J0) (genes CCT1-8 encoding subunits CCT-alpha, CCT-beta, CCT-gamma, CCT-delta, CCT-epsilon or CCT5 isoform A, CCT-zeta, CCT-eta, and CCT-theta) [Willison 2018, Melkani 2017, Kim 2019, Ohhara 2019]
Natural substrates and products in Drosophila melanogaster: ATP + H2O -> ADP + phosphate [Willison 2018]; the CCT complex physically interacts with TOR signaling components including TOR, Rheb, and S6K [Kim 2019]
Metals and ions in Drosophila melanogaster: Mg2+ (required) [Willison 2018]
KM in Drosophila melanogaster: chaperonins are machines driven by cycles of ATP binding and hydrolysis, and they all show strong interring negative cooperativity, meaning that the rings are generally in alternative states. Binding cooperativity is positive when the presence of an already bound ligand enhances the binding of another to the macromolecule. Within the CCT rings, there is weak positive cooperativity which may be concerted or sequential, and this aspect of the cooperativity effect is very difficult to distinguish kinetically using Hill coefficients of ATPase kinetics [Willison 2018]
Function in Drosophila melanogaster: evolution (co-evolution of CCT and the eukaryotic cytoskeleton, overview) [Willison 2018]; metabolism (CCT-actin system, overview) [Willison 2018]; structure and evolution of eukaryotic chaperonin-containing TCP-1 and its mechanism that folds actin into a protein spring, overview [Willison 2018]; physiological function (subunit CCT1 is involved in fragile X-linked and cell identity, subunit CCT5 is required for autophagy) [Willison 2018]; malfunction (cardiac-specific knockdown of CCT chaperonin significantly shortens lifespans. Additionally, disruption of circadian rhythm yields further deterioration of cardiac function of hypomorphic CCT mutants. CCT knockdown leads to disorganization of cardiac actin- and myosin-containing myofibrils and severe physiological dysfunction, including restricted heart diameters, elevated cardiac dysrhythmia and compromised cardiac performance) [Melkani 2017]; physiological function (eukaryotic cytoplasmic chaperonins are key elements responsible for this proper folding of proteins, including that of cytoskeletal components. Protein folding is mediated in the eukaryotic cytosol by the TCP-1 ring large multi-subunit complex (TRiC), also called CCT. TRiC/CCT chaperonins are essential for maintaining myofibril organization, cardiac physiological rhythm, and lifespan. TRiC/CCT chaperonins are essential for actin and myosin containing myofibril integrity. Both the orchestration of protein folding and circadian rhythms mediated by CCT chaperonin are critical for maintaining heart contractility) [Melkani 2017]; malfunction (reduction of subunit CCT4 results in growth defects by affecting both cell size and proliferation. Loss of CCT4 causes preferential cell death anterior to the morphogenetic furrow in the eye disc and within wing pouch in the wing disc. Depletion of any CCT subunit in the eye disc results in headless phenotype and loss-of-function phenotypes by disrupting the function of the CCT complex in vivo. Overgrowth by active TOR signaling is suppressed by CCT RNAi. Loss of CCT leads to decreased phosphorylation of S6K and S6 while increasing phosphorylation of Akt. Insulin/TOR signaling is also necessary and sufficient for promoting CCT complex transcription. Reduction of the CCT complex leads to decreases in phospho-S6K and phospho-S6 while increasing phospho-Akt. CCT4 RNAi in the posterior wing disc under en-Gal4 causes early pupal lethality. Wing discs from en>CCT4 RNAi show almost complete loss of the posterior compartment marked by en>GFP. In comparison to control en>+, CCT4-depleted larvae show considerable developmental delay during its growth up to the third-instar stage, eventually resulting in pupal lethality. Consistent with the expression of ptc-Gal4 in the salivary gland, CCT4 RNAi reduced the size of the gland compared with control. In addition, knockdown of CCT4 in the wing pouch region of the developing wing disc under MS1096-Gal4 leads to loss of adult wing) [Kim 2019]
Function in Drosophila melanogaster: all CCT subunits are required for the CCT complex function [Kim 2019]; physiological function (chaperonin containing TCP-1 (CCT) is a complex that assists protein folding and function. The CCT complex is required for organ growth by interacting with the TOR pathway in Drosophila melanogaster. The CCT complex regulates organ growth by directly interacting with the TOR signaling pathway, interaction with TOR signaling components including TOR, Rheb, and S6K. Analysis of the genetic interaction between CCT complex and growth signaling pathways, overview) [Kim 2019]; evolution (chaperonin TRiC is evolutionarily conserved) [Ohhara 2019]; malfunction (knockdown of TRiC subunits in the prothoracic gland (PG) causes a prolonged mitotic period, probably due to impaired nuclear translocation of Fizzy-related (Fzr), which also causes loss of ecdysteroidogenic activity. Fzr mediates downregulation of mitotic cyclins) [Ohhara 2019]; physiological function (chaperonin TCP-1 ring complex (TRiC) supports proper folding of numerous proteins including cell cycle regulators and mediates protein quality control. TRiC/CCT supports mitotic exit and entry into endocycle in Drosophila melanogaster. The evolutionarily conserved chaperonin TRiC is a regulator of the mitotic-to-endocycle switch (MES), which is critical for the prothoracic gland (PG) to upregulate biosynthesis of the steroid hormone ecdysone. TRiC supports proper MES and endocycle progression by regulating Fzr folding. TRiC-mediated protein quality control is proposed to be a conserved mechanism supporting MES and endocycling, as well as subsequent terminal differentiation. TRiC is required for ecdysone biosynthesis in the PG to induce the larval-to-pupal transition. TRiC downregulates CycA by regulating Fzr nuclear translocation to promote MES and endocycling) [Ohhara 2019]
Expression in Drosophila melanogaster: up-regulated (cardiac-specific upregulation of CCT components under time restricted feeding (TRF)) [Melkani 2017]
Localisation in Drosophila melanogaster: cytosol [Willison 2018]; cytoplasm [Melkani 2017]
Source tissue in Drosophila melanogaster: cardiac muscle fiber [Melkani 2017]; eye [Kim 2019]; larva [Ohhara 2019]; molting gland (prothoracic gland PG, a steroidogenic organ, PG cells undergo approximately four rounds of endocycling) [Ohhara 2019]
Post-translational modification in Drosophila melanogaster: phosphoprotein (InR/PI3K/Akt network in Drosophila dynamically phosphorylates sbunit CCT8 in response to insulin stimulation) [Kim 2019]
Variants in Drosophila melanogaster: cardiac-specific knockdown of chaperonin CCT in Drosophila melanogaster resulting in disorganization of cardiac actin- and myosin-containing myofibrils and severe physiological dysfunction, including restricted heart diameters, elevated cardiac dysrhythmia and compromised cardiac performance. Knockdown of Cct3, Cct4, Cct5, Cct6 or Cct7 with the TinCDELTA4 driver resulted in cardiac morphological defects in one or more non-beating regions of the heart and completely non-beating hearts. These defects are not observed with TinC/+. Moreover, defects are even more severe with knockdown of Cct3, Cct4, Cct5, Cct6 or Cct7 with the Hand-Gal4 driver, whereas Hand/+ hearts do not show these defects.In addition to cardiac defects, cardiac-specific knockdown of Cct3, Cct4, Cct5, Cct6 or Cct7 has a drastic impact on the lifespan of the flies (female and male combined) compared to TinCDELTA4/+ and Hand/+ flies. Extremely severe cardiac dysfunction observed with Hand/+ upon cardiac-specific knockdown of Cct3, Cct4, Cct5, Cct6 or Cct7, correlate with further shortening of lifespan compared to TinCDELTA4/+. Quantitative analysis of additional cardiac physiological parameters, mutant phenotypes, overview [Melkani 2017]; gene CCT4 is knocked down by RNAi (v106099) in eye discs by using ey-Gal4 that drives GAL4 expression in eye and head primordia, all progeny die during the late pupal stage. Similar results are obtained by an additional CCT4 RNAi line (5525R-3). Dead flies in pupal cases have relatively intact thorax and abdomen but completely lack the eye-head structures. The eye-head field in larval eye discs targeted by ey-Gal4 is lost, resulting in the headless phenotype and late pupal lethality. Loss of any CCT subunit leads to similar loss-of-function phenotypes by disrupting the function of the CCT complex in vivo. Mutant phenotype, overview [Kim 2019]; knockdown of each cct subunit gene in the prothoracic gland (PG). Cell number and C value in the mutant PG are increased compared to wild-type. Usage of an PG-selective RNAi screen to identify MES regulator(s). A statistically significant difference occurs in pH3 expression between control and cct RNAi. cct genes are also required for proper progression of mitotic cell cycle, development is mainly arrested at the L3 stage in cct RNAi animals (phm>cct-RNAi). Ecdysteroidogenic gene expression is significantly reduced in cct RNAi, and 20E administration restores larval-to-pupal transition in 20-30% of animals [Ohhara 2019]
Subunits in Drosophila melanogaster: heterohexadecamer (eukaryotic cytoplasmic chaperonin TCP/TRiC/CCT forms a barrel-like structure, which is composed of 8 related subunits that are each present twice) [Melkani 2017]; heterohexadecamer (CCT is a large double-ring complex with a central cavity. Each ring is composed of eight paralogous subunits, CCT1-CCT8. All CCT subunits are required for the CCT complex function) [Kim 2019]
Cloning in Drosophila melanogaster: genes cct1-8 [Ohhara 2019]
Names used in Drosophila melanogaster: CCT [Willison 2018, Kim 2019, Ohhara 2019]; CCT ATPase [Willison 2018]; CCT/TRiC [Willison 2018]; eukaryotic chaperonin [Willison 2018]; TCP-1 [Willison 2018, Melkani 2017]; CCT chaperonin [Melkani 2017]; T-complex protein 1 [Melkani 2017]; TRiC/CCT [Melkani 2017]; CCT complex [Kim 2019]; chaperonin containing TCP-1 [Kim 2019]; chaperonin TCP-1 ring complex [Ohhara 2019]; chaperonin TRiC [Ohhara 2019]; TriC [Ohhara 2019]

Protein in Aeropyrum pernix: thsA (Q9YDK6) (and Q9YA66 Q9YDK6: alpha-subunit, Q9YA66: beta-subunit) [Kim 2011]; thsB (Q9YA66), thsA (Q9YDK6) (thsB (Q9YA66): beta-subunit ApCpnB; gene thsB; thsA (Q9YDK6): alpha-subunit ApCpnA; gene thsA; thsA (Q9YDK6), thsB (Q9YA66): Q9YDK6: alpha-subunit, Q9YA66: beta-subunit) [Lee 2013]
Natural substrates and products in Aeropyrum pernix: ATP + H2O -> ADP + phosphate [Lee 2013]
Substrates and products in Aeropyrum pernix: ATP + H2O the enzyme protects citrate synthase and alcohol dehydrogenase from thermal aggregation and inactivation at 43°C and 50°C, respectively, and malate dehydrogenase from thermal inactivation at 80°C and 85°C. In the presence of ATP, the protective effects of alpha- and beta-subunits on citrate synthase from thermal aggregation and inactivation, and alcohol dehydrogenase from thermal aggregation, are more enhanced, whereas cooperation between chaperonins and ATP in protection activity on alcohol dehydrogenase and malate dehydrogenase (at 85°C) from thermal inactivation is not observed. Specifically, the presence of both alpha- and beta- subunits can effectively protect malate dehydrogenase from thermal inactivation at 80°C in an ATP-dependent manner; products: ADP + phosphate [Kim 2011]; ATP + H2O -> ADP + phosphate (addition of ApCpnA (subunit alpha) and ApCpnB (subunit beta) effectively protects citrate synthase and alcohol dehydrogenase from thermal aggregation and inactivation at 43°C and 50°C, respectively. Purified enzyme hydrolyzes the nucleotides with the following efficacy (from highest to lowest): ATP > CTP > UTP > GTP) [Lee 2013]; CTP + H2O -> CDP + phosphate [Lee 2013]; CTP + H2O -> CDP + phosphate (addition of ApCpnA (subunit alpha) and ApCpnB (subunit beta) effectively protects citrate synthase and alcohol dehydrogenase from thermal aggregation and inactivation at 43°C and 50°C, respectively. Purified enzyme hydrolyzes the nucleotides with the following efficacy (from highest to lowest): ATP > CTP > UTP > GTP) [Lee 2013]; GTP + H2O -> GDP + phosphate [Lee 2013]; GTP + H2O -> GDP + phosphate (addition of ApCpnA (subunit alpha) and ApCpnB (subunit beta) effectively protects citrate synthase and alcohol dehydrogenase from thermal aggregation and inactivation at 43°C and 50°C, respectively. Purified enzyme hydrolyzes the nucleotides with the following efficacy (from highest to lowest): ATP > CTP > UTP > GTP) [Lee 2013]; subunits ApCpnA and ApCpnB are able to hydrolyze not only ATP, but also CTP, GTP, and UTP, albeit with different efficacies. Addition of subunits ApCpnA and ApCpnB effectively protects porcine heart citrate synthase and alcohol dehydrogenase from thermal aggregation and inactivation at 43°C and 50°C, respectively. In particular, the addition of ATP or CTP to subunits ApCpnA and ApCpnB results in the most effective prevention of thermal aggregation and inactivation of the substrate proteins [Lee 2013]
Substrates and products in Aeropyrum pernix: UTP + H2O -> UDP + phosphate [Lee 2013]; UTP + H2O -> UDP + phosphate (addition of ApCpnA (subunit alpha) and ApCpnB (subunit beta) effectively protects citrate synthase and alcohol dehydrogenase from thermal aggregation and inactivation at 43°C and 50°C, respectively. Purified enzyme hydrolyzes the nucleotides with the following efficacy (from highest to lowest): ATP > CTP > UTP > GTP) [Lee 2013]
Metals and ions in Aeropyrum pernix: K+ (activates) [Lee 2013]; K+ (ATPase activity of the two chaperonin subunits is dependent on the salt concentration. Among the ions examined, K+ are the most effective at enhancing the ATP hydrolysis activity of ApCpnA and ApCpnB. Activity is maximal at 200 mM K+) [Lee 2013]; Mg2+ (required) [Lee 2013]; Mn2+ (activates) [Lee 2013]; the ATPase activity of the two chaperonin subunits is dependent on the salt concentration. Potassium ions are the most effective at enhancing the ATP hydrolysis activity of ApCpnA and ApCpnB, activity is maximal at 200 mM K+ [Lee 2013]; Na+ (activates) [Lee 2013]; NH4+ (activates) [Lee 2013]
Function in Aeropyrum pernix: group II chaperonins exist as an 8- or 9-membered rotationally symmetrical double-ring in a toridal structure composed of homologous subunits of about 60 kDa. Each ring has a large central cavity in which a non-native protein can undergo productive folding in an ATP-dependent manner. A unique structural feature, termed the helical protrusion, acts as a built-in lid to seal off the central cavity of group II chaperonins during folding. Opening and closing of the folding chamber is controlled by a conformational cycle driven by ATP binding and hydrolysis. All chaperonins share a similar subunit architecture consisting of three distinct domains as follows: an ATP-binding equatorial domain, a distal apical domain harboring the polypeptide-binding sites, and an intermediate hinge domain [Lee 2013]; physiological function (chaperonins are ubiquitous chaperones that are required for correct protein folding, assembly, and degradation) [Lee 2013]
Subunits in Aeropyrum pernix: More the cooperativity of alpha- and beta-subunits is investigated [Kim 2011]; x * 60700 (subunit alpha) + x * 61200 (subunit beta), SDS-PAGE [Lee 2013]; x * 60700 + x * 61200, alpha- and beta-subunits ApCpnA and ApCpnB, respectively, SDS-PAGE [Lee 2013]
Molecular weight in Aeropyrum pernix: 60700 Da (x * 60700 (subunit alpha) + x * 61200 (subunit beta), SDS-PAGE) [Lee 2013]; 60700 Da (x * 60700 + x * 61200, alpha- and beta-subunits ApCpnA and ApCpnB, respectively, SDS-PAGE) [Lee 2013]; 61200 Da (x * 60700 (subunit alpha) + x * 61200 (subunit beta), SDS-PAGE) [Lee 2013]; 61200 Da (x * 60700 + x * 61200, alpha- and beta-subunits ApCpnA and ApCpnB, respectively, SDS-PAGE) [Lee 2013]
pH optimum in Aeropyrum pernix: 5 (ATPase assay at) [Lee 2013]; 7.5-8 (thermal protection assay at) [Lee 2013]
Temperature optimum in Aeropyrum pernix: 80 °C [Lee 2013]; 80 °C (recombinant enzyme) [Lee 2013]
Temperature range in Aeropyrum pernix: 70-85 °C (70°C: about 60% of maximal actiovity, 85°C: about 40% of maximal activity) [Lee 2013]
Cloning in Aeropyrum pernix: ApCpnA and ApCpnB chaperonin genes are overexpressed in Escherichia coli Rosetta and Codonplus (DE3), respectively [Kim 2011]; expression of ApCpnA (subunit alpha) and ApCpnB (subunit beta) in Escherichia coli Rosetta (DE3), BL21 (DE3), or CodonPlus (DE3) cells [Lee 2013]; gene thsA, recombinant expression of alpha-subunit in Escherichia coli strains Rosetta (DE3), BL21 (DE3), or CodonPlus (DE3) [Lee 2013]; gene thsB, recombinant expression of beta-subunit in Escherichia coli strains Rosetta (DE3), BL21 (DE3), or CodonPlus (DE3) [Lee 2013]
Purification in Aeropyrum pernix: each of the recombinant alpha- and beta- subunits is purified to 92% and 94% by using anion exchange chromatography [Kim 2011]; recombinant alpha-subunit from Escherichia coli strains Rosetta (DE3), BL21 (DE3), or CodonPlus (DE3) by heat shock treatment and anion exchange chromatography [Lee 2013]; recombinant beta-subunit from Escherichia coli strains Rosetta (DE3), BL21 (DE3), or CodonPlus (DE3) by heat shock treatment and anion exchange chromatography [Lee 2013]; recombinant subunit alpha and subunit beta [Lee 2013]
Names used in Aeropyrum pernix: group II chaperonin [Lee 2013]; thermosome [Lee 2013]

Protein in Plasmodium falciparum: PF3D7_1132200 (Q8II43), PF3D7_0306800 (O97247), PF3D7_1229500 (Q8I5C4), PF3D7_1357800 (C0H5I7), PF3D7_0320300 (O97282), PF3D7_0608700 (C6KST5), MAL3P3.6 (O77323), PF3D7_0214000 (O96220) (genes encoding subunits alpha, beta, gamma, delta, epsilon, zeta, eta, and theta) [Willison 2018, Spillman 2017]
Natural substrates and products in Plasmodium falciparum: ATP + H2O -> ADP + phosphate [Willison 2018, Spillman 2017]
Cofactors in Plasmodium falciparum: phosducin-like cofactor protein (three different phosducin-like cofactor proteins) [Willison 2018]
Metals and ions in Plasmodium falciparum: Mg2+ (required) [Willison 2018, Spillman 2017]
KM in Plasmodium falciparum: chaperonins are machines driven by cycles of ATP binding and hydrolysis, and they all show strong interring negative cooperativity, meaning that the rings are generally in alternative states. Binding cooperativity is positive when the presence of an already bound ligand enhances the binding of another to the macromolecule. Within the CCT rings, there is weak positive cooperativity which may be concerted or sequential, and this aspect of the cooperativity effect is very difficult to distinguish kinetically using Hill coefficients of ATPase kinetics [Willison 2018]
Function in Plasmodium falciparum: evolution (co-evolution of CCT and the eukaryotic cytoskeleton, overview) [Willison 2018]; malfunction (knockdown of the CCT8/theta subunit leads to a severe growth defect in asexual development but does not alter protein trafficking in the red blood cell compartment) [Willison 2018]; structure and evolution of eukaryotic chaperonin-containing TCP-1 and its mechanism that folds actin into a protein spring, overview. The Plasmodium falciparum actin proteins are more divergent compared with other eukaryotic actins, about 80% homologous, and so are their eight CCT complex and three phosducin-like cofactor proteins. CCT subunits and actin and tubulin are ART molecular target(s) in the asexual stages of the malaria parasite [Willison 2018]; malfunction (knockdown of the PfTRiC-theta subunit is lethal, the lethality is not due to a change in protein export into the host red blood cell (RBC) compartment. Loss of the PfTRiC complex does not alter export of PfSBP1 or PfREX1. The PfTRiC-theta-MYC clones of teh engineered regulatable line retain between 4 and 10 aptamer elements. The degree of regulation of expression correlates with the number of aptamers in the array, and knockdown reveals that PfTRiC-theta is essential for asexual parasite growth. But loss of one subunit in the heterohexadecamer disrupts formation of the entire complex) [Spillman 2017]; physiological function (the malaria parasite exports numerous proteins into its host red blood cell (RBC). Proteins are first routed through the secretory system, into the parasitophorous vacuole (PV), a membranous compartment enclosing the parasite. Proteins are then translocated across the PV membrane in a process requiring ATP and unfolding. Once in the RBC compartment the exported proteins are then refolded and further trafficked to their final localizations. Chaperones are important in the unfolding and refolding processes. The parasite TRiC chaperonin complex is exported, and is involved in trafficking of exported effectors. Essential role for PfTRiC within the parasite compartment. Subunit PfTRiC-theta is essential for asexual parasite growth) [Spillman 2017]
Localisation in Plasmodium falciparum: cytosol [Willison 2018]; cytosol (chaperonin TRiC forms an heterohexadecameric complex in the malaria parasite cytosol) [Spillman 2017]; the plasmodial subunit theta can form high molecular weight complexes in the parasite soluble fraction [Spillman 2017]
Variants in Plasmodium falciparum: generation of a regulatable PfTRiC-theta line expressing Myc-tagged subunit theta that forms a large complex in the parasite cytosol, and a theta subunit knockout line. The PfTRiC-theta-MYC clones retain between 4 and 10 aptamer elements. Knockout of PfTRiC-alpha and -zeta subunits using double homologous recombination [Spillman 2017]
Subunits in Plasmodium falciparum: heterohexadecamer (chaperonin TRiC forms an oligomeric complex in the malaria parasite cytosol. TRiC is a class II chaperonin, which typically forms a high molecular weight heterohexadecamer, comprised of two eight-membered rings. PfTRiC forms a large complex in the parasite cytosol) [Spillman 2017]; the theta subunit has a molecular weight of 60.9 kDa. The plasmodial subunit theta can form high molecular weight complexes in the parasite soluble fraction. Loss of one subunit (PfTRiC-theta) in the heterohexadecamer is disrupts formation of the entire complex [Spillman 2017]
Molecular weight in Plasmodium falciparum: 550000 Da (about, recombinant heterohexadecameric myc-tagged subunit theta complex, native PAGE) [Spillman 2017]
Cloning in Plasmodium falciparum: recombinant ectopic overexpression in in Plasmodium falciparum of each of the N-terminally GFP-tagged PfTRiC subunits, under the expression of the strong, constitutively active HSP86 promoter, the subunits are additionally C-terminally tagged with a ten amino acid flexible linker sequence (PRPGAAHYAA) between the TRiC C-terminus and GFP to avoid disruption of heterohexadecamer formation. All GFP-tagged subunits are successfully overexpressed, except the PfTRiC-zeta subunit, where the GFP signal gets lost [Spillman 2017]
Names used in Plasmodium falciparum: CCT [Willison 2018, Spillman 2017]; CCT ATPase [Willison 2018]; CCT/TRiC [Willison 2018]; eukaryotic chaperonin [Willison 2018]; TCP-1 [Willison 2018, Spillman 2017]; chaperonin TRiC [Spillman 2017]; PfTRiC [Spillman 2017]; Plasmodium TRiC [Spillman 2017]; T-complex protein 1 [Spillman 2017]; T-complex protein 1 ring complex [Spillman 2017]; TriC [Spillman 2017]

Protein in Thermococcus sp.: thsB (O24730), thsA (P61112) (thsB (O24730): beta-subunit; thsA (P61112): alpha-subunit) [Yamamoto 2014]; thsB (O24730), thsA (P61112) (thsB (O24730): subunit beta; thsA (P61112): subunit alpha) [Nakagawa 2014, Sekiguchi 2013]
Natural substrates and products in Thermococcus sp.: ATP + H2O -> ADP + phosphate [Yamamoto 2014, Nakagawa 2014, Sekiguchi 2013]; ATP-dependent rotational motion of a group II chaperonin [Sekiguchi 2013]
Substrates and products in Thermococcus sp.: enzyme TKS1-CPN shows a strong protein-folding activity [Yamamoto 2014]
Metals and ions in Thermococcus sp.: K+ (required, the ATP hydrolysis rate is negligible in the absence of K+) [Nakagawa 2014]; Mg2+ (required) [Nakagawa 2014, Sekiguchi 2013]
KM in Thermococcus sp.: kinetic analysis, stopped-flow fluorometry and stopped-flow small-angle X-ray scattering and ATP dissociation constants of wild-type and mutant enzymes. Allosteric communication in the group II chaperonins lies only in the intra-ring contact regions, which are located entirely within the equatorial domains. No cooperativity in ATP binding [Nakagawa 2014]
Function in Thermococcus sp.: chaperonins are ubiquitous molecular chaperones with the subunit molecular mass of 60 kDa. They exist as double-ring oligomers with central cavities. An ATP-dependent conformational change of the cavity induces the folding of an unfolded protein that is captured in the cavity. Inter-ring communication is dispensable in the reaction cycle of group II chaperonins. Group II chaperonins do not require a co-chaperonin but have a built-in lid that is composed of a helical protrusion in the apical domain. The built-in lid seals off the central cavity and induces a conformational change to assist the folding of the trapped substrate, molecular mechanism analysis. Structure modeling of wild-type and mutant enzyme oligomers using structure of Thermococcus sp. JCM 11816, PDB ID 1Q2V, overview [Yamamoto 2014]; physiological function (chaperonins are ubiquitous molecular chaperones performing an ATP-dependent conformational change of the cavity that induces the folding of an unfolded protein that is captured in the cavity) [Yamamoto 2014]; reaction cycle model for group II chaperonins, ATP-binding, stopped-flow fluorometry and stopped-flow small-angle X-ray scattering, overview [Nakagawa 2014]; physiological function (the group II chaperonin captures an unfolded protein while in its open conformation and then mediates the folding of the protein during ATP-driven conformational change cycle) [Nakagawa 2014]; evolution (the enzyme belongs to the group II chaperonins, that play important roles in protein homeostasis in the eukaryotic cytosol and in Archaea) [Sekiguchi 2013]; determination of ATP-dependent dynamics of a group II chaperonin at the single-molecule level with highly accurate rotational axes views by UV light-triggered diffracted X-ray tracking, using caged-ATP and stopped-flow fluorometry. The closed ring twists counterclockwise and the twisted ring reverted to the original open-state with a clockwise motion, the biphasic lid-closure process occurs with unsynchronized closure and a synchronized counterclockwise twisting motion [Sekiguchi 2013]; physiological function (group II chaperonin proteins assist in the folding of nascent polypeptides and also refold unfolded proteins in an ATP-dependent manner. Chaperonin-mediated protein folding is dependent on the closure and opening of a built-in lid, which is controlled by the ATP hydrolysis cycle) [Sekiguchi 2013]
Variants in Thermococcus sp.: K165A/K485W (site-directed mutagenesis, ATPase inactive mutant that can partially prevent the spontaneous refolding ofGFP and refold it in an ATP-dependent manner) [Yamamoto 2014]; K485W (site-directed mutagenesis, the mutant shows ATP binding and conformational change upon ATP binding) [Yamamoto 2014]; construction of the asymmetric ring complex of a group II chaperonin using circular permutated covalent mutants, TKS1-CPNASR. Although one ring of the asymmetric ring complex lacks ATPase or ATP binding activity, the other wild-type ring undergoes an ATP-dependent conformational change and maintains protein-folding activity. It is possible to construct covalent chaperonin complexes by connecting N and C-termini. Circular permutated covalent enzyme TKS1-CPN (CPNCPC) is constructed by applying circular permutation to the covalent TKS1-CPN dimer, the circular permutated covalent TKS1-CPN dimer that has the deletion of 95 amino acids from its N-terminus and the addition of the same 95 amino acids to its C-terminus can assemble into a doublering structure similar to the wild-type. The 95th amino acid residue is located at the loop region between Helix 4 and Helix 5. The complex of the TKS1-CPN variant has ann molecular weight of approximately 120 kDa determined by SDS-PAGE. The ATPase activity of mutant CPNASR is half that of the recombinant His-tagged CPNwild-type homooligomer. Phenotypes, overview [Yamamoto 2014]; D64A/D393A (site-directed mutagenesis, an ATPase-deficient mutant, the mutant also does not exhibit ATPase-dependent conformational change) [Nakagawa 2014]; D64A/D393A/K485W (site-directed mutagenesis, an ATPase-deficient mutant, the mutant also does not exhibit ATPase-dependent conformational change, the mutant lacks ATP-dependent refolding activity, nucleotide binding and ATP-dependent conformational change kinetics, overview) [Nakagawa 2014]; K485W (site-directed mutagenesis, the mutant lacks ATP-dependent refolding activity, nucleotide binding and ATP-dependent conformational change kinetics, overview) [Nakagawa 2014]; L265W (site-directed mutagenesis, replacement of amino acid L265 with Trp partially impairs the protein folding activity, eight Trp residues are thought to come close in the closed conformation. The resulting steric hindrance might interrupt the conformational changes required for protein folding. Although ATP hydrolysis activity is almost completely lost in the absence of K+, slight ATP-dependent folding activity is observed) [Nakagawa 2014]
Variants in Thermococcus sp.: L56W (site-directed mutagenesis, the mutant exhibits nearly the same level of protein folding activity as the wild-type protein) [Nakagawa 2014]
Cloning in Thermococcus sp.: recombinant expression of His-tagged wild-type and mutant enzyme oligomer rings in Escherichia coli [Yamamoto 2014]
Purification in Thermococcus sp.: recombinant His-tagged wild-type and mutant enzyme oligomer rings from Escherichia coli [Yamamoto 2014]
Names used in Thermococcus sp.: TKS1-CPN [Yamamoto 2014, Nakagawa 2014, Sekiguchi 2013]; thermosome [Nakagawa 2014]

References:
[Kim 2011] Kim, J.H.; Lee, J.W.; Shin, E.J.; Nam, S.W. Cooperativity of alpha- and beta-subunits of group II chaperonin from the hyperthermophilic archaeum Aeropyrum pernix K1 (2011), J. Microbiol. Biotechnol., 21, 212-217.
[Lee 2013] Lee, J.W.; Kim, S.W.; Kim, J.H.; Jeon, S.J.; Kwon, H.J.; Kim, B.W.; Nam, S.W. Functional characterization of the alpha- and beta-subunits of a group II chaperonin from Aeropyrum pernix K1 (2013), J. Microbiol. Biotechnol., 23, 818-825.
[Yamamoto 2014] Yamamoto, Y.Y.; Abe, Y.; Moriya, K.; Arita, M.; Noguchi, K.; Ishii, N.; Sekiguchi, H.; Sasaki, Y.C.; Yohda, M. Inter-ring communication is dispensable in the reaction cycle of group II chaperonins (2014), J. Mol. Biol., 426, 2667-2678.
[Nakagawa 2014] Nakagawa, A.; Moriya, K.; Arita, M.; Yamamoto, Y.; Kitamura, K.; Ishiguro, N.; Kanzaki, T.; Oka, T.; Makabe, K.; Kuwajima, K.; Yohda, M. Dissection of the ATP-dependent conformational change cycle of a group II chaperonin (2014), J. Mol. Biol., 426, 447-459.
[Sekiguchi 2013] Sekiguchi, H.; Nakagawa, A.; Moriya, K.; Makabe, K.; Ichiyanagi, K.; Nozawa, S.; Sato, T.; Adachi, S.; Kuwajima, K.; Yohda, M.; Sasaki, Y.C. ATP dependent rotational motion of group II chaperonin observed by X-ray single molecule tracking (2013), PLoS ONE, 8, e64176.
[Willison 2018] Willison, K.R. The structure and evolution of eukaryotic chaperonin-containing TCP-1 and its mechanism that folds actin into a protein spring (2018), Biochem. J., 475, 3009-3034 .
[Spillman 2017] Spillman, N.J.; Beck, J.R.; Ganesan, S.M.; Niles, J.C.; Goldberg, D.E. The chaperonin TRiC forms an oligomeric complex in the malaria parasite cytosol (2017), Cell. Microbiol., 19, e12719 .
[Melkani 2017] Melkani, G.C.; Bhide, S.; Han, A.; Vyas, J.; Livelo, C.; Bodmer, R.; Bernstein, S.I. TRiC/CCT chaperonins are essential for maintaining myofibril organization, cardiac physiological rhythm, and lifespan (2017), FEBS Lett., 591, 3447-3458 .
[Kim 2019] Kim, A.R.; Choi, K.W. TRiC/CCT chaperonins are essential for organ growth by interacting with insulin/TOR signaling in Drosophila (2019), Oncogene, 38, 4739-4754 .
[Ohhara 2019] Ohhara, Y.; Nakamura, A.; Kato, Y.; Yamakawa-Kobayashi, K. Chaperonin TRiC/CCT supports mitotic exit and entry into endocycle in Drosophila (2019), PLoS Genet., 15, e1008121 .